Relations of Homo sapiens OTUD6A in Comparative Toxicogenomics Database, through Pathway Commons

OTUD6A is affected by benzo[a]pyrene [PMID 27901495]; bisphenol A [PMID 31601247]; valproic acid [PMID 29154799].